A compound

Properties
* Formula: C37H40N2O6
* Exact mass: 608.2886
* Mol weight: 608.72

Classification
* Phytochemical compounds > Alkaloids > Alkaloids derived from tyrosine > Isoquinoline alkaloids

The compound described above: Oxyacanthine
KEGG compound C09598

Cross-references
* CAS: 548-40-3
* PubChem: 11789
* KNApSAcK: C00001897
* NIKKAJI: J22.608D
